SynGO synapse annotation of Adora2a
GO-CAM causal activity model. Organism: Rattus norvegicus.
Rationale: Treatment with the selective A2A receptor agonist CGS 21680 facilitates the depolarization (20mM K+)-dependent release of radiolabelled glutamate from isolated synaptosomes (Fig 1). The facilitatory effect was blocked by the selective A2A receptor antagonist SCH 5861, but not significantly by the A1 receptor antagonist DPCPX (Fig. 1). Subcellular fractionation of synaptosomes demonstrates the presence of A2A in presynaptic membranes (as well as predominately in postsynaptic membranes; Fig.3) and ICC using an antibody directed against A2A demonstrates a co-localization of A2A and synaptophysin and vGluT1 and 2 immunoreactivity (Fig.4). These data indicate a presynaptic function of A2A receptors in facilitating neurotransmitter release upon binding of adenosine.. Experimental description: Male Wistar rats (6-8 weeks old, 140-160 g, obtained from Harlan Ibérica, Barcelona, Spain) were used
Gene products: Adora2a

Annotated activities:
1. activity of Adora2a [cell fractionation, immunodetection assay, pharmacological assay, qualitative western immunoblotting, wide-field fluorescence microscopy: PMID 15659214]
   part of: presynaptic modulation of chemical synaptic transmission (occurs in glutamatergic synapse (part of striatum)) [PMID 15659214]